MUTL-beta (MLH1-PMS1 (HR quality check complex))
Signalling relations curated in SPIKE. Organism: Homo sapiens.
S.Y. Siehler et al. DNA Repair 8 (2009) 242-252

- Complex with members: MLH1, PMS1
- Interacts with: MutS-alpha complex [PMID 11809883]